EC 2.1.1.139: 3'-demethylstaurosporine O-methyltransferase

Other names: 3'-demethoxy-3'-hydroxystaurosporine O-methyltransferase; staurosporine synthase
Class: Transferases (EC 2.-.-.-) > Transferring one-carbon groups (EC 2.1.-.-) > Methyltransferases (EC 2.1.1.-)
Reaction catalysed:
- 3'-demethylstaurosporine + S-adenosyl-L-methionine = staurosporine + S-adenosyl-L-homocysteine + H(+)
Rhea reactions: 3'-demethylstaurosporine + S-adenosyl-L-methionine = staurosporine + S-adenosyl-L-homocysteine + H(+) (RHEA:11696)
Comments:
- Catalyzes the final step in the biosynthesis of staurosporine, an alkaloidal antibiotic that is a potent inhibitor of protein kinases, especially protein kinase C.
